a 3,N(4)-etheno-2'-deoxycytidine in double-stranded DNA + H2O = 3,N(4)-ethenocytosine + a 2'-deoxyribose 5'-monophosphate in double-stranded DNA
Rhea reaction RHEA:83571

Left side:
- a 3,N(4)-etheno-2'-deoxycytidine in double-stranded DNA: GENERIC:17905; reactive part 3,N(4)-etheno-dCMP residue (CHEBI:189585)
- H2O [water]: CHEBI:15377; formula H2O, charge 0; SMILES O
Right side:
- 3,N(4)-ethenocytosine [3,N4-ethenocytosine]: CHEBI:29147; formula C6H5N3O, charge 0; SMILES O=c1[nH]ccc2nccn12
- a 2'-deoxyribose 5'-monophosphate in double-stranded DNA: GENERIC:14231; reactive part a 2'-deoxyribose 5'-monophosphate residue (CHEBI:139095)
Reaction SMILES (left to right): *O[C@H]1C[C@H](N2C=CC3=NC=CN3C2=O)O[C@@H]1COP(*)(=O)[O-].[H]O[H]>>O=C1N/C=C\C2=NC=CN12.*O[C@H]1CC(O)O[C@@H]1COP(*)(=O)[O-]
Status: approved, chemically balanced.

Literature: PMID:8302827, PMID:8565126
